Gpr161: innate immunity interactions
Curated in InnateDB. Organism: Mus musculus.

- Tal1 interacts with Gpr161 (physical association; Gpr161 dna). chromatin immunoprecipitation assay, hematopoietic progenitor cell, hematopoietic cell line, PMID 19346495